EC 1.3.8.6: glutaryl-CoA dehydrogenase (ETF) (BRENDA) (part 2 of 2)
Names used in Homo sapiens: GCD [Fu 2004, Rao 2003, Westover 2003, Rao 2005, Rao 2006, Rao 2007]; enzyme belongs to the acyl-CoA dehydrogenase family of enzymes [Fu 2004]; GCDH [Muehlhausen 2003, Yeh 2006, Strauss 2007, Koelker 2007a, Sauer 2007, Lopez-Laso 2007, Koelker 2007b, van der Watt 2010, Begley 2011, Ribeiro 2020]; GDH [Treacy 2003, Wischgoll 2010]; glutaryl coenzyme A dehydrogenase [Yeh 2006]; glutaryl-coenzyme A dehydrogenase [Wischgoll 2010, Strauss 2010]; glutaryl-CoA dehydrogenase [Ribeiro 2020]

Protein in Rattus norvegicus: studied in [Wu 2011, Gao 2013, Braissant 2017]
Natural substrates and products in Rattus norvegicus: glutaryl-CoA + FAD -> (E)-but-2-enoyl-CoA + CO2 + FADH2 (GCD catalyzes the oxidative decarboxylation of the gamma-carboxylate of the substrate, glutaryl-CoA, to yield crotonyl-CoA and CO2.) [Wu 2011]; glutaryl-CoA + FAD -> (E)-but-2-enoyl-CoA + CO2 + FADH2 [Gao 2013]
Substrates and products in Rattus norvegicus: glutaryl-CoA + FAD -> (E)-but-2-enoyl-CoA + CO2 + FADH2 [Wu 2011]; the enzyme is also active with butyryl-CoA, hexanoyl-CoA, octanoyl-CoA, and decanoyl-CoA, but is inactive with decanoyl-CoA and dodecanoyl-CoA, substrate specificity, overview [Wu 2011]
Cofactors in Rattus norvegicus: FAD [Wu 2011, Gao 2013]
Inhibitors (-) in Rattus norvegicus: 2-pentynoyl-CoA (inactivates GCD) [Wu 2011]; oct-2-yn-4-enoyl-CoA (irreversible and most likely involved covalent modification of the apoenzyme) [Wu 2011]
Ki in Rattus norvegicus: inhibition kinetics [Wu 2011]
KM in Rattus norvegicus: kinetics with medium chain acyl-CoA substrates, overview [Wu 2011]; 0.035 mM for glutaryl-CoA (mutant E370Q, pH and temperature not specified in the publication) [Wu 2011]; 3.8 mM for glutaryl-CoA (wild-type enzyme, pH and temperature not specified in the publication) [Wu 2011]
kcat in Rattus norvegicus: 0.004 s-1 for glutaryl-CoA (wild-type enzyme, pH and temperature not specified in the publication) [Wu 2011]; 0.012 s-1 for glutaryl-CoA (mutant E370Q, pH and temperature not specified in the publication) [Wu 2011]
kcat/KM in Rattus norvegicus: 2.9 mM-1 s-1 for glutaryl-CoA (mutant E370Q, pH and temperature not specified in the publication) [Wu 2011]; 950 mM-1 s-1 for glutaryl-CoA (wild-type enzyme, pH and temperature not specified in the publication) [Wu 2011]
Function in Rattus norvegicus: evolution (the enzyme is a member of the acyl-CoA dehydrogenase (ACD) family of flavoproteins) [Wu 2011]; malfunction (in glutaric aciduria type 1, glutaryl-CoA dehydrogenase deficiency is responsible for the accumulation of glutaric acid and striatal degeneration, GA1-induced striatal degeneration is partially caspase-dependent, mechanism, overview) [Gao 2013]
Source tissue in Rattus norvegicus: neuron (striatal, from neonatal rats) [Gao 2013]; brain (during embryonic development GCDH is predominantly expressed in neurons of the central and peripheral nervous system. Significant expression in brain of adult animals) [Braissant 2017]; intestine (significnt expression in embryo and adult intestinal mucosa) [Braissant 2017]; kidney (significant expression in renal proximal tubules of adult animals) [Braissant 2017]; liver (strong expression in liver of adult animals) [Braissant 2017]; nasal mucosa (significnt expression in embryo nasal mucosa) [Braissant 2017]; nerve (significant expression in peripheral nerves of adult animals) [Braissant 2017]; skin (significnt expression in embryo skin) [Braissant 2017]
Variants in Rattus norvegicus: E370A (site-directed mutagenesis, inactive mutant) [Wu 2011]; E370Q (site-directed mutagenesis, the mutant shows highy reduced activity compared to the wild-type enzyme) [Wu 2011]; constructionof a lentiviral vector containing short hairpin RNA targeted against the GCDH gene expression (lentivirus-shRNA) in neurons [Gao 2013]
Application in Rattus norvegicus: pharmacology (targeted suppression of GCDH by lentivirus-mediated shRNA and excessive intake of lysine may be a useful cell model of glutaric aciduria type 1, overview) [Gao 2013]
Names used in Rattus norvegicus: GCD [Wu 2011]; GCDH [Gao 2013]

Protein in Sus scrofa: studied in [Lenich 1986]
Substrates and products in Sus scrofa: butyryl-CoA + acceptor -> ? + reduced acceptor [Lenich 1986]; glutaryl-CoA + acceptor -> crotonyl-CoA + CO2 + reduced acceptor (acceptors: electron-transfer flavoprotein, phenylmethylsulfonyl fluoride, 2,6-dichlorophenolindophenol, phenazine methosulfate, methylene blue) [Lenich 1986]; glutaryl-CoA + electron-transfer flavoprotein <=> crotonyl-CoA + CO2 + reduced electron-transfer flavoprotein [Lenich 1986]; hexanoyl-CoA + acceptor -> ? + reduced acceptor [Lenich 1986]; isovaleryl-CoA + acceptor -> ? + reduced acceptor [Lenich 1986]; octanoyl-CoA + acceptor -> ? + reduced acceptor [Lenich 1986]
Cofactors in Sus scrofa: FAD [Lenich 1986]
Inhibitors (-) in Sus scrofa: crotonyl-CoA [Lenich 1986]
KM in Sus scrofa: 0.0011-0.0025 mM for electron-transfer flavoprotein [Lenich 1986]; 0.0012-0.01 mM for glutaryl-CoA [Lenich 1986]
kcat in Sus scrofa: 5.45 s-1 for glutaryl-CoA [Lenich 1986]; 14.3 s-1 for electron-transfer flavoprotein [Lenich 1986]
Specific activity in Sus scrofa: 2.3 µmol/min/mg [Lenich 1986]
Localisation in Sus scrofa: mitochondrion [Lenich 1986]
Source tissue in Sus scrofa: liver [Lenich 1986]
Subunits in Sus scrofa: tetramer (4 * 47000, SDS-PAGE) [Lenich 1986]
Molecular weight in Sus scrofa: 47000 Da (4 * 47000, SDS-PAGE) [Lenich 1986]; 190500 Da (gel filtration) [Lenich 1986]

Protein in Paracoccus denitrificans: studied in [Byron 1990, Husain 1985]
Substrates and products in Paracoccus denitrificans: glutaryl-CoA + acceptor -> crotonyl-CoA + CO2 + reduced acceptor (acceptors: electron-transfer flavoprotein, phenylmethylsulfonyl fluoride, 2,6-dichlorophenolindophenol, phenazine methosulfate, methylene blue) [Byron 1990, Husain 1985]; spectral and electrochemical properties [Byron 1990]; glutaryl-CoA + electron-transfer flavoprotein <=> crotonyl-CoA + CO2 + reduced electron-transfer flavoprotein [Husain 1985]; glutaryl-CoA + phenylmethylsulfonyl fluoride -> ? [Husain 1985]
Cofactors in Paracoccus denitrificans: FAD [Byron 1990, Husain 1985]
Inhibitors (-) in Paracoccus denitrificans: acetoacetyl-CoA [Byron 1990, Husain 1985]
KM in Paracoccus denitrificans: 0.0011-0.0025 mM for electron-transfer flavoprotein [Husain 1985]; 0.0012-0.01 mM for glutaryl-CoA [Husain 1985]
kcat in Paracoccus denitrificans: 16 s-1 for phenylmethylsulfonyl fluoride [Husain 1985]; 16 s-1 for electron-transfer flavoprotein [Husain 1985]
Localisation in Paracoccus denitrificans: mitochondrion [Byron 1990]
Subunits in Paracoccus denitrificans: tetramer (4 * 43000, SDS-PAGE) [Husain 1985]
Molecular weight in Paracoccus denitrificans: 43000 Da (4 * 43000, SDS-PAGE) [Husain 1985]; 180000 Da (gel filtration) [Husain 1985]
pH optimum in Paracoccus denitrificans: 8-8.5 (glutaryl-CoA + electron-transfer flavoprotein) [Husain 1985]
pH stability in Paracoccus denitrificans: 5 (rapid loss of activity at pH over 7) [Husain 1985]
Purification in Paracoccus denitrificans: partial [Husain 1985]

Protein in Mus musculus: studied in [Vamecq 1984, Woontner 2000, Vamecq 1985]; Gcdh (Q60759) [Keyser 2008]
Substrates and products in Mus musculus: glutaryl-CoA + acceptor -> crotonyl-CoA + CO2 + reduced acceptor (acceptors: electron-transfer flavoprotein, phenylmethylsulfonyl fluoride, 2,6-dichlorophenolindophenol, phenazine methosulfate, methylene blue) [Vamecq 1984]; glutaryl-CoA + acceptor -> crotonyl-CoA + CO2 + reduced acceptor (inhibition of redox half-reaction in mitochondria leads to oxidation of glutaryl-CoA to glutaconyl-CoA in peroxisomes and its decarboxylation by glutaryl-decarboxylase in mitochondria) [Vamecq 1985]
KM in Mus musculus: 0.0012-0.01 mM for glutaryl-CoA [Vamecq 1984]
Function in Mus musculus: malfunction (injection of (3H)-labeled 3-hydroxyglutaric acid into 6 week-old Gcdh knockout mice, a model of glutaric aciduria type 1, reveal a low recovery in kidney, liver, or brain tissue that does not differ from control mice. Significant amounts of 3-hydroxyglutaric acid are found to be excreted via the intestinal tract. Exposure of knockout mice to a high protein diet leads to an encephalopathic crisis, vacuolization in the brain, and death after 4-5 days. Under these conditions, high amounts of injected 3H-3-hydroxyglutaric acid are found in kidneys of Gcdh knockout mice, whereas the radioactivity recovered in brain and blood is reduced. The data demonstrate that under conditions mimicking encephalopathic crises the blood-brain barrier appears to remain intact) [Keyser 2008]
Localisation in Mus musculus: mitochondrion [Vamecq 1984]
Source tissue in Mus musculus: fibroblast (cultured) [Vamecq 1984]; kidney [Vamecq 1984, Woontner 2000]; leukocyte [Vamecq 1984]; liver [Vamecq 1984, Woontner 2000, Vamecq 1985]; muscle [Vamecq 1984]; spleen [Vamecq 1984]; brain [Woontner 2000]; distribution in various tissues [Woontner 2000]
pH optimum in Mus musculus: 8.6 (glutaryl-CoA + electron-transfer flavoprotein) [Vamecq 1984]
Names used in Mus musculus: GCDH [Keyser 2008]; glutaryl-CoA dehydrogenase [Keyser 2008]

Protein in Bos taurus: studied in [Besrat 1969]
Substrates and products in Bos taurus: glutaryl-CoA + acceptor -> crotonyl-CoA + CO2 + reduced acceptor (acceptors: electron-transfer flavoprotein, phenylmethylsulfonyl fluoride, 2,6-dichlorophenolindophenol, phenazine methosulfate, methylene blue) [Besrat 1969]; glutarylpantetheine + acceptor -> crotonylpantetheine + reduced acceptor [Besrat 1969]
Cofactors in Bos taurus: FAD [Besrat 1969]
Activators (+) in Bos taurus: FAD (exogenous) [Besrat 1969]
Inhibitors (-) in Bos taurus: Co2+ [Besrat 1969]; Cu2+ [Besrat 1969]; glutaconyl-CoA [Besrat 1969]; p-chloromercuribenzoate [Besrat 1969]; Zn2+ [Besrat 1969]
KM in Bos taurus: 0.0012-0.01 mM for glutaryl-CoA [Besrat 1969]
Localisation in Bos taurus: mitochondrion [Besrat 1969]
Source tissue in Bos taurus: kidney [Besrat 1969]; liver [Besrat 1969]
Molecular weight in Bos taurus: 200000 Da (gel filtration) [Besrat 1969]
pH optimum in Bos taurus: 7.5-8 (glutaryl-CoA + methylene blue) [Besrat 1969]
Purification in Bos taurus: partial [Besrat 1969]

Protein in Geobacter metallireducens: an FeIII reducing organism [Wischgoll 2009]
Natural substrates and products in Geobacter metallireducens: glutaryl-CoA + FAD -> crotonoyl-CoA + CO2 + FADH2 (via intermediate glutaconyl-CoA) [Wischgoll 2009]
Substrates and products in Geobacter metallireducens: glutaryl-CoA + FAD -> crotonoyl-CoA + CO2 + FADH2 (via intermediate glutaconyl-CoA, detection using ferrocenium hexafluorophosphate) [Wischgoll 2009]
Cofactors in Geobacter metallireducens: FAD (GDHGeo contains 0.6-0.7 FAD/monomer) [Wischgoll 2009]
Inhibitors (-) in Geobacter metallireducens: no inhibition by glutaconyl-CoA [Wischgoll 2009]
KM in Geobacter metallireducens: 0.03 mM for glutaryl-CoA (pH 7.8, 30°C) [Wischgoll 2009]
Localisation in Geobacter metallireducens: mitochondrial inner membrane [Wischgoll 2009]
Source tissue in Geobacter metallireducens: culture condition:benzoate-grown cell [Wischgoll 2009]
Subunits in Geobacter metallireducens: homotetramer (4 * 43000-44000) [Wischgoll 2009]
pH optimum in Geobacter metallireducens: 7.8 (assay at) [Wischgoll 2009]
Temperature optimum in Geobacter metallireducens: 30 °C (assay at) [Wischgoll 2009]
Purification in Geobacter metallireducens: native enzyme GDHGeo from benzoate-grown cells by two different steps of anion exchange chromatography and gel filtration [Wischgoll 2009]
Names used in Geobacter metallireducens: decarboxylating glutaryl-coenzyme A dehydrogenase [Wischgoll 2009]; GDH [Wischgoll 2009]; GDHGeo [Wischgoll 2009]

Protein in Azoarcus sp.: B0EVL5 [Blazquez 2008]
Substrates and products in Azoarcus sp.: glutaryl-CoA + ferricenium hexafluorophosphate -> crotonyl-CoA + CO2 + ferrocenium hexafluorophosphate [Blazquez 2008]
Cofactors in Azoarcus sp.: FAD [Blazquez 2008]
Specific activity in Azoarcus sp.: 0.028 µmol/min/mg (in cells grown in 0.2% (w/v) pyruvate) [Blazquez 2008]; 0.169 µmol/min/mg (in cells grown in 3 mM pimelate) [Blazquez 2008]; 0.19 µmol/min/mg (in cells grown in 0.2% (w/v) pyruvate and 3 mM pimelate) [Blazquez 2008]; 0.216 µmol/min/mg (in cells grown in 3 mM benzoate) [Blazquez 2008]
Source tissue in Azoarcus sp.: culture condition:benzoate-grown cell [Blazquez 2008]; culture condition:pimelate-grown cell [Blazquez 2008]; culture condition:pyruvate-grown cell [Blazquez 2008]
Variants in Azoarcus sp.: the CIBdgcdR mutant strain is unable to grow in pimelate, glutarate or benzoate as sole carbon sources [Blazquez 2008]
Molecular weight in Azoarcus sp.: 45000 Da (SDS-PAGE) [Blazquez 2008]
Cloning in Azoarcus sp.: expressed in Escherichia coli D5alpha and MC4100 cells [Blazquez 2008]
Names used in Azoarcus sp.: GCDH [Blazquez 2008]

Protein in Pseudomonas sp.: strains KB 740, K 172 [Haertel 1993]
Substrates and products in Pseudomonas sp.: glutaconyl-CoA + acceptor <=> crotonyl-CoA + CO2 + reduced acceptor [Haertel 1993]; glutaryl-CoA + electron-transfer flavoprotein <=> crotonyl-CoA + CO2 + reduced electron-transfer flavoprotein [Haertel 1993]
Cofactors in Pseudomonas sp.: FAD (1.1 mol per mol of subunit) [Haertel 1993]
KM in Pseudomonas sp.: 0.003-0.005 mM for glutaryl-CoA [Haertel 1993]; 0.006-0.011 mM for glutaconyl-CoA [Haertel 1993]
Subunits in Pseudomonas sp.: tetramer (4 * 41000, SDS-PAGE) [Haertel 1993]
Molecular weight in Pseudomonas sp.: 41000 Da (4 * 41000, SDS-PAGE) [Haertel 1993]; 170000 Da (gel filtration) [Haertel 1993]
pH optimum in Pseudomonas sp.: 7.5-8 [Haertel 1993]
Temperature optimum in Pseudomonas sp.: 28 °C (assay at) [Haertel 1993]
Storage in Pseudomonas sp.: -20°C, 20 mM potassium phosphate, 150 mM NaCl, pH 6.4, several months without loss of activity [Haertel 1993]

Protein in Pseudomonas fluorescens: studied in [Gomes 1981]
Substrates and products in Pseudomonas fluorescens: glutaryl-CoA + acceptor -> crotonyl-CoA + CO2 + reduced acceptor (acceptors: electron-transfer flavoprotein, phenylmethylsulfonyl fluoride, 2,6-dichlorophenolindophenol, phenazine methosulfate, methylene blue) [Gomes 1981]; glutarylpantetheine + acceptor -> crotonylpantetheine + reduced acceptor [Gomes 1981]; study on mechanism [Gomes 1981]
Cofactors in Pseudomonas fluorescens: FAD [Gomes 1981]
Inhibitors (-) in Pseudomonas fluorescens: 3-Butynoylpantetheine (irreversible) [Gomes 1981]; 3-Pentynoylpantetheine (irreversible) [Gomes 1981]
KM in Pseudomonas fluorescens: 0.0012-0.01 mM for glutaryl-CoA [Gomes 1981]; 2 mM for Glutarylpantetheine [Gomes 1981]

Protein in Burkholderia pseudomallei: BURPS1710b_3237 (Q3JP94) [Begley 2011]
Natural substrates and products in Burkholderia pseudomallei: glutaryl-CoA + electron transfer flavoprotein -> (E)-but-2-enoyl-CoA + CO2 + reduced electron transfer flavoprotein [Begley 2011]
Function in Burkholderia pseudomallei: evolution (glutaryl-CoA dehydrogenase belongs to the acyl-CoA dehydrogenase enzyme family, phylogenetic tree, overview) [Begley 2011]; metabolism (the enzyme catalyzes an intermediate step in the metabolic breakdown of lysine and tryptophan) [Begley 2011]; the apo structure of GCDH from Burkholderia pseudomallei reveals a loss of secondary structure and increased disorder in the cofactor-binding pocket relative to the ternary complex of the highly homologous human GCDH [Begley 2011]
Crystal structure in Burkholderia pseudomallei: purified detagged recombinant apoenzyme without FAD, sitting drop vapor diffusion method, 26 mg/ml protein in 25 mM Tris pH 8.0, 200 mM NaCl, 1% glycerol, and 1 mM TCEP, with reservoir solution consisting of 20% PEG 3000, 100 mM HEPES, 200 mM NaCl, pH 7.5, 16°C, X-ray diffraction structure determination and analysis at 1.99-2.40 A resolution [Begley 2011]
Cloning in Burkholderia pseudomallei: DNA and amino acid sequence determination annd analysis, phylogenetic tree, expression with a cleavable 6-His fusion tag followed by the human rhinovirus 3C protease-cleavage sequence in Escherichia coli strain BL21 (DE3) [Begley 2011]
Purification in Burkholderia pseudomallei: recombinant His6-tagged enzyme from Escherichia coli strain BL21 (DE3) by nickel affinity chromatography and gel filtration [Begley 2011]
Names used in Burkholderia pseudomallei: GCDH [Begley 2011]

Protein in Rousettus aegyptiacus: fruit-eating bat [McMillan 1988]
Substrates and products in Rousettus aegyptiacus: glutaryl-CoA + acceptor -> crotonyl-CoA + CO2 + reduced acceptor (acceptors: electron-transfer flavoprotein, phenylmethylsulfonyl fluoride, 2,6-dichlorophenolindophenol, phenazine methosulfate, methylene blue) [McMillan 1988]
Source tissue in Rousettus aegyptiacus: central nervous system [McMillan 1988]; heart [McMillan 1988]; kidney [McMillan 1988]; liver [McMillan 1988]; muscle [McMillan 1988]; testis [McMillan 1988]

Protein in Pseudomonas putida: studied in [Blazquez 2008]
Substrates and products in Pseudomonas putida: glutaryl-CoA + ferricenium hexafluorophosphate -> crotonyl-CoA + CO2 + ferrocenium hexafluorophosphate [Blazquez 2008]
Cofactors in Pseudomonas putida: FAD [Blazquez 2008]
Source tissue in Pseudomonas putida: culture condition:benzoate-grown cell [Blazquez 2008]; culture condition:pimelate-grown cell [Blazquez 2008]; culture condition:pyruvate-grown cell [Blazquez 2008]
Cloning in Pseudomonas putida: expressed in the Azoarcus sp. CIBdgcdR mutant strain [Blazquez 2008]
Names used in Pseudomonas putida: GCDH [Blazquez 2008]

Protein in Pseudomonas putida KT 2240: studied in [Blazquez 2008]
Substrates and products in Pseudomonas putida KT 2240: glutaryl-CoA + ferricenium hexafluorophosphate -> crotonyl-CoA + CO2 + ferrocenium hexafluorophosphate [Blazquez 2008]

Protein in Burkholderia pseudomallei 1710b: BURPS1710b_3237 (Q3JP94) [Begley 2011]
Natural substrates and products in Burkholderia pseudomallei 1710b: glutaryl-CoA + electron transfer flavoprotein -> (E)-but-2-enoyl-CoA + CO2 + reduced electron transfer flavoprotein [Begley 2011]

Protein in Rattus norvegicus Sprague-Dawley: studied in [Gao 2013]
Natural substrates and products in Rattus norvegicus Sprague-Dawley: glutaryl-CoA + FAD -> (E)-but-2-enoyl-CoA + CO2 + FADH2 [Gao 2013]

References:
[Gomes 1981] Gomes, B.; Fendrich, G.; Abeles, R.H. Mechanism of action of glutaryl-CoA and butyryl-CoA dehydrogenases. Purification of glutaryl-CoA dehydrogenase (1981), Biochemistry, 20, 1481-1490.
[Byron 1990] Byron, C.M.; Stankovich, M.T.; Husain, M. Spectral and electrochemical properties of glutaryl-CoA dehydrogenase from Paracoccus denitrificans (1990), Biochemistry, 29, 3691-3700.
[McMillan 1988] McMillan, T.A.; Gibson, K.M.; Sweetman, L.; Meyers, G.S.; Green, R. Conservation of central nervous system glutaryl-coenzyme A dehydrogenase in fruit-eating bats with glutaric aciduria and deficient hepatic glutaryl-coenzyme A dehydrogenase (1988), J. Biol. Chem., 263, 17258-17261.
[Lenich 1986] Lenich, A.C.; Goodman, S.I. The purification and characterization of glutaryl-coenzyme A dehydrogenase from porcine and human liver (1986), J. Biol. Chem., 261, 4090-4096.
[Husain 1985] Husain, M.; Steenkamp, D.J. Partial purification and characterization of glutaryl-coenzyme A dehydrogenase, electron transfer flavoprotein, and electron transfer flavoprotein-Q oxidoreductase from Paracoccus denitrificans (1985), J. Bacteriol., 163, 709-715.
[Vamecq 1984] Vamecq, J.; van Hoof, F. Implication of a peroxisomal enzyme in the catabolism of glutaryl-CoA (1984), Biochem. J., 221, 203-211.
[Besrat 1969] Besrat, A.; Polan, C.E.; Henderson, L.M. Mammalian metabolism of glutaric acid (1969), J. Biol. Chem., 244, 1461-1467.
[Haertel 1993] Haertel, U.; Eckel, E.; Koch, J.; Fuchs, G.; Linder, D.; Buckel, W. Purification of glutaryl-CoA dehydrogenase from Pseudomonas sp., an enzyme involved in the anaerobic degradation of benzoate (1993), Arch. Microbiol., 159, 174-181.
[Woontner 2000] Woontner, M.; Crnic, L.S.; Koeller, D.M. Analysis of the expression of murine glutaryl-CoA dehydrogenase: in vitro and in vivo studies (2000), Mol. Genet. Metab., 69, 116-122.
[Vamecq 1985] Vamecq, J.; de Hoffmann, E.; van Hoff, F. Mitochondrial and peroxisomal metabolism of glutaryl-CoA (1985), Eur. J. Biochem., 146, 663-669.
[Fu 2004] Fu, Z.; Wang, M.; Paschke, R.; Rao, K.S.; Frerman, F.E.; Kim, J.J. Crystal structures of human glutaryl-CoA dehydrogenase with and without an alternate substrate: structural bases of dehydrogenation and decarboxylation reactions (2004), Biochemistry, 43, 9674-9684.
[Rao 2003] Rao, K.S.; Albro, M.; Vockley, J.; Frerman, F.E. Mechanism-based inactivation of human glutaryl-CoA dehydrogenase by 2-pentynoyl-CoA: rationale for enhanced reactivity (2003), J. Biol. Chem., 278, 26342-26350.
[Muehlhausen 2003] Muehlhausen, C.; Christensen, E.; Schwartz, M.; Muschol, N.; Ullrich, K.; Lukacs, Z. Severe phenotype despite high residual glutaryl-CoA dehydrogenase activity: a novel mutation in a Turkish patient with glutaric aciduria type I (2003), J. Inherit. Metab. Dis., 26, 713-714.
[Treacy 2003] Treacy, E.P.; Lee-Chong, A.; Roche, G.; Lynch, B.; Ryan, S.; Goodman, S. Profound neurological presentation resulting from homozygosity for a mild glutaryl-CoA dehydrogenase mutation with a minimal biochemical phenotype (2003), J. Inherit. Metab. Dis., 26, 72-74.
[Westover 2003] Westover, J.B.; Goodman, S.I.; Frerman, F.E. Pathogenic mutations in the carboxyl-terminal domain of glutaryl-CoA dehydrogenase: effects on catalytic activity and the stability of the tetramer (2003), Mol. Genet. Metab., 79, 245-256.
[Rao 2005] Rao, K.S.; Albro, M.; Zirrolli, J.A.; Vander Velde, D.; Jones, D.N.M.; Frerman, F.E. Protonation of crotonyl-CoA dienolate by human glutaryl-CoA dehydrogenase occurs by solvent-derived protons (2005), Biochemistry, 44, 13932-13940.
[Rao 2006] Rao, K.S.; Albro, M.; Dwyer, T.M.; Frerman, F.E. Kinetic mechanism of glutaryl-CoA dehydrogenase (2006), Biochemistry, 45, 15853-15861.
[Yeh 2006] Yeh, C.S.; Wang, J.Y.; Cheng, T.L.; Juan, C.H.; Wu, C.H.; Lin, S.R. Fatty acid metabolism pathway play an important role in carcinogenesis of human colorectal cancers by Microarray-Bioinformatics analysis (2006), Cancer Lett., 233, 297-308.
[Rao 2007] Rao, K.S.; Fu, Z.; Albro, M.; Narayanan, B.; Baddam, S.; Lee, H.J.; Kim, J.J.; Frerman, F.E. The effect of a Glu370Asp mutation in glutaryl-CoA dehydrogenase on proton transfer to the dienolate intermediate (2007), Biochemistry, 46, 14468-14477.
[Strauss 2007] Strauss, K.A.; Lazovic, J.; Wintermark, M.; Morton, D.H. Multimodal imaging of striatal degeneration in Amish patients with glutaryl-CoA dehydrogenase deficiency (2007), Brain, 130, 1905-1920.
[Blazquez 2008] Blazquez, B.; Carmona, M.; Garcia, J.L.; Diaz, E. Identification and analysis of a glutaryl-CoA dehydrogenase-encoding gene and its cognate transcriptional regulator from Azoarcus sp. CIB (2008), Environ. Microbiol., 10, 474-482.
[Koelker 2007a] Koelker, S.; Christensen, E.; Leonard, J.V.; Greenberg, C.R.; Burlina, A.B.; Burlina, A.P.; Dixon, M.; Duran, M.; Goodman, S.I.; Koeller, D.M.; Mueller, E.; Naughten, E.R.; Neumaier-Probst, E.; Okun, J.G.; Kyllerman, M.; Surtees, R.A.; Wilcken, B.; Hoffmann, G.F.; Burgard, P. Guideline for the diagnosis and management of glutaryl-CoA dehydrogenase deficiency (glutaric aciduria type I) (2007), J. Inherit. Metab. Dis., 30, 5-22.
[Sauer 2007] Sauer, S.W. Biochemistry and bioenergetics of glutaryl-CoA dehydrogenase deficiency (2007), J. Inherit. Metab. Dis., 30, 673-680.
[Lopez-Laso 2007] Lopez-Laso, E.; Garcia-Villoria, J.; Martin, E.; Duque, P.; Cano, A.; Ribes, A. Classic and late-onset neurological disease in two siblings with glutaryl-CoA dehydrogenase deficiency (2007), J. Inherit. Metab. Dis., 30, 979.
[Koelker 2007b] Koelker, S.; Garbade, S.F.; Boy, N.; Maier, E.M.; Meissner, T.; Muehlhausen, C.; Hennermann, J.B.; Luecke, T.; Haeberle, J.; Baumkoetter, J.; Haller, W.; Muller, E.; Zschocke, J.; Burgard, P.; Hoffmann, G.F. Decline of acute encephalopathic crises in children with glutaryl-CoA dehydrogenase deficiency identified by newborn screening in Germany (2007), Pediatr. Res., 62, 357-363.
[Keyser 2008] Keyser, B.; Glatzel, M.; Stellmer, F.; Kortmann, B.; Lukacs, Z.; Koelker, S.; Sauer, S.W.; Muschol, N.; Herdering, W.; Thiem, J.; Goodman, S.I.; Koeller, D.M.; Ullrich, K.; Braulke, T.; Muehlhausen, C. Transport and distribution of 3-hydroxyglutaric acid before and during induced encephalopathic crises in a mouse model of glutaric aciduria type 1 (2008), Biochim. Biophys. Acta, 1782, 385-390.
[Wischgoll 2010] Wischgoll, S.; Demmer, U.; Warkentin, E.; Guenther, R.; Boll, M.; Ermler, U. Structural basis for promoting and preventing decarboxylation in glutaryl-coenzyme A dehydrogenases (2010), Biochemistry, 49, 5350-5357.
[Strauss 2010] Strauss, K.A.; Donnelly, P.; Wintermark, M. Cerebral haemodynamics in patients with glutaryl-coenzyme A dehydrogenase deficiency (2010), Brain, 133, 76-92.
[Wischgoll 2009] Wischgoll, S.; Taubert, M.; Peters, F.; Jehmlich, N.; von Bergen, M.; Boll, M. Decarboxylating and nondecarboxylating glutaryl-coenzyme A dehydrogenases in the aromatic metabolism of obligately anaerobic bacteria (2009), J. Bacteriol., 191, 4401-4409.
[van der Watt 2010] van der Watt, G.; Owen, E.P.; Berman, P.; Meldau, S.; Watermeyer, N.; Olpin, S.E.; Manning, N.J.; Baumgarten, I.; Leisegang, F.; Henderson, H. Glutaric aciduria type 1 in South Africa-high incidence of glutaryl-CoA dehydrogenase deficiency in black South Africans (2010), Mol. Genet. Metab., 101, 178-182.
[Begley 2011] Begley, D.W.; Davies, D.R.; Hartley, R.C.; Hewitt, S.N.; Rychel, A.L.; Myler, P.J.; Van Voorhis, W.C.; Staker, B.L.; Stewart, L.J. Probing conformational states of glutaryl-CoA dehydrogenase by fragment screening (2011), Acta Crystallogr. Sect. F, 67, 1060-1069.
[Wu 2011] Wu, L.; Qiao, Y.; Gao, J.; Deng, G.; Yu, W.; Chen, G.; Li, D. Functional characterization of rat glutaryl-CoA dehydrogenase and its comparison with straight-chain acyl-CoA dehydrogenase (2011), Bioorg. Med. Chem. Lett., 21, 6667-6673.
[Gao 2013] Gao, J.; Zhang, C.; Fu, X.; Yi, Q.; Tian, F.; Ning, Q.; Luo, X. Effects of targeted suppression of glutaryl-CoA dehydrogenase by lentivirus-mediated shRNA and excessive intake of lysine on apoptosis in rat striatal neurons (2013), PLoS ONE, 8, e63084.
[Braissant 2017] Braissant, O.; Jafari, P.; Remacle, N.; Cudre-Cung, H.P.; Do Vale Pereira, S.; Ballhausen, D. Immunolocalization of glutaryl-CoA dehydrogenase (GCDH) in adult and embryonic rat brain and peripheral tissues (2017), Neuroscience, 343, 355-363 .
[Ribeiro 2020] Ribeiro, J.; Lucas, T.; Bross, P.; Gomes, C.; Henriques, B. Potential complementation effects of two disease-associated mutations in tetrameric glutaryl-CoA dehydrogenase is due to inter subunit stability-activity counterbalance (2020), Biochim. Biophys. Acta, 1868, 140269 .